Reaction: H+ + NADPH + O2 + Progesterone <-> H2O + NADP+ + 16alpha-Hydroxyprogesterone (SABIO-RK)
MetaNetX Reaction: MNXR128648
Rhea Reaction: 47263

Homo sapiens: unspecific monooxygenase (EC 1.14.14.1), CYP1B1 (Q16678). Source: Catalytic properties of polymorphic human cytochrome P450 1B1 variants (PMID 10426814).
  H+ + Progesterone + O2 + NADPH => H2O + 16alpha-Hydroxyprogesterone + NADP+
  O2 + H+ + Progesterone + NADPH => 16alpha-Hydroxyprogesterone + H2O + NADP+
  O2 + NADPH + H+ + Progesterone => H2O + NADP+ + 16alpha-Hydroxyprogesterone
  H+ + O2 + NADPH + Progesterone => 16alpha-Hydroxyprogesterone + H2O + NADP+
  values for mutant CYP1B1 Ala119,Leu432, pH 7.4, 37.0 °C: Km(Progesterone) 2.5e-05 M, Km(Progesterone) 2.3e-05 M
  values for mutant CYP1B1 Ser119,Leu432, pH 7.4, 37.0 °C: Km(Progesterone) 7.4e-05 M, Km(Progesterone) 4.6e-05 M
  values for mutant CYP1B1 Ala119,Val432, pH 7.4, 37.0 °C: Km(Progesterone) 0.000167 M, Km(Progesterone) 0.000154 M
  values for mutant CYP1B1 Ser119,Val432, pH 7.4, 37.0 °C: Km(Progesterone) 0.000109 M, Km(Progesterone) 7.5e-05 M